germacrene biosynthesis

Organisms with evidence: Populus trichocarpa, Artemisia annua, Cichorium intybus, Lactuca sativa romaine, Solanum habrochaites, Solidago canadensis, Zingiber officinale
Source: PlantCyc 17.0

Reactions in order:
1. (2E,6E)-farnesyl pyrophosphate => (+)-germacrene A + pyrophosphate (EC 4.2.3.23; RXN-11527)
   enzyme: δ-selinene synthase [Abies grandis], encoded by f-δsel1 (AG4); evidence: PMID 9442047. Note: δ-Selinene synthase is primarily involved in the biosynthesis of sesquiterpenes in Abies grandis (Grand Fir) but has been shown to produce a range of monoterpenes when incubated in the presence of geranyl diphosphate. Sesquiterpenes detected (in decreasing amounts): (+)-δ-selinene (25.3%), (E,E)-germacrene B (17.4%), guaia-6,9-diene (9.7%), germacrene A (6.7%), (+)-δ-amorphene (6.4%), germacrene C (3.4%), (-)-α-amorphene (2.7%), α-selinene (1.7%), (-)-β-caryophyllene (1.5%), (+)-δ-cadinene (1.4%), (Z,E)-germacrene B (1.3% tentative assignment), seli-3,7(11)-diene (1.2%), (-)-germacrene D (0.8%), α-humulene (0.7%), (S)-β-bisabolene (0.7%), sibirene (0.7%), α-guaiene (0.2%), (+)-α-cadinene (0.2%), α-ylangene (0.1%) and α-copaene (0.1%). Several additional unknown sesquiterpenes were detected in minor amounts (less than 1%). Monoterpenes detected (in decreasing amounts): (4S)-limonene (41.2%), (Z)-β-ocimene (22.4%), β-myrcene (15.1%), terpinolene (9.3%), (E)-β-ocimene (6.0%), α-terpinene (3.6%), γ-terpinene (2.4%) and several others detected in minor amounts (less than 1%).
   enzyme: germacrene A synthase [Abies grandis], encoded by f-δsel1 (AG4); evidence: PMID 9442047. Note: δ-Selinene synthase is primarily involved in the biosynthesis of sesquiterpenes in Abies grandis (Grand Fir) but has been shown to produce a range of monoterpenes when incubated in the presence of geranyl diphosphate. Sesquiterpenes detected (in decreasing amounts): (+)-δ-selinene (25.3%), (E,E)-germacrene B (17.4%), guaia-6,9-diene (9.7%), germacrene A (6.7%), (+)-δ-amorphene (6.4%), germacrene C (3.4%), (-)-α-amorphene (2.7%), α-selinene (1.7%), (-)-β-caryophyllene (1.5%), (+)-δ-cadinene (1.4%), (Z,E)-germacrene B (1.3% tentative assignment), seli-3,7(11)-diene (1.2%), (-)-germacrene D (0.8%), α-humulene (0.7%), (S)-β-bisabolene (0.7%), sibirene (0.7%), α-guaiene (0.2%), (+)-α-cadinene (0.2%), α-ylangene (0.1%) and α-copaene (0.1%). Several additional unknown sesquiterpenes were detected in minor amounts (less than 1%). Monoterpenes detected (in decreasing amounts): (4S)-limonene (41.2%), (Z)-β-ocimene (22.4%), β-myrcene (15.1%), terpinolene (9.3%), (E)-β-ocimene (6.0%), α-terpinene (3.6%), γ-terpinene (2.4%) and several others detected in minor amounts (less than 1%).
   enzyme: germacrene A synthase [Artemisia annua], encoded by GAS; evidence: PMID 16579958. Note: A cDNA clone was isolated from glandular trichomes of Artemisia annua. The cDNA was recombinantly expressed in E.coli the molecular weight of the protein was determined at 64.9 kDa. The protein was shown to catalyze the conversion of (2E,6E)-farnesyl pyrophosphate to germacrene A.
   enzyme: germacrene A synthase [Lactuca sativa], encoded by LTC2; evidence: PMID 12031443. Note: A cDNA clone was isolated from lettuce Lactuca sativa seedlings infected with the downy mildew fungus that causes Red spot. The cDNA was recombinantly expressed in E.coli and the molecular weight of the protein was determined at 64.3 kDa. The protein was shown to catalyze the conversion of (2E,6E)-farnesyl pyrophosphate to germacrene A. The induction of LTC2 along with LTC1 was shown to be in parallel with the accumulation of phytoalexin lettucin A in cotyledons after fungal infection. However, LTC1 and LTC2 exist as single copy genes and are not part of a large gene family.
   enzyme: germacrene A synthase [Cichorium intybus], encoded by CiGASlo; evidence: PMID 12011345. Note: A cDNA clone was isolated from taproots of Chicory Cichorium intybus. The cDNA was recombinantly expressed in E.coli and the molecular weight of the protein was determined at 67.1 kDa. The protein was shown to catalyze the conversion of (2E,6E)-farnesyl pyrophosphate to germacrene A. This gene has 583 amino acids and hence known as the long form (lo) of GAS in Chicory
   enzyme: germacrene A synthase [Pogostemon cablin], encoded by PatTpsCF2; evidence: PMID 16970904. Note: A cDNA clone was isolated from Pogostemon cablin and the cDNA was recombinantly expressed in E.coli and this gene was named PatTpsCF2. The encoded protein was shown to be a sesquiterpene synthase that catalyzed the conversion of (2E,6E)-farnesyl diphosphate into germacrene A.
   enzyme: δ-guaiene synthase [Aquilaria crassna], encoded by C3; evidence: PMID 20959422. Note: A cDNA clone was isolated from cultured cells of Aquilaria crassna which were treated with methyl jasmonate (mj). The cDNA was recombinantly expressed in E.coli and the protein was biochemically characterized. This gene was named C3 and was shown to encode an enzyme that catalyzes the conversion of the (2E,6E)-farnesyl diphosphate to form δ-guaiene as the major product. This terpene synthase is shown to produce the guaiene type of sesquiterpenes, which are unique as they are composed of five and seven membered rings. The enzyme has to thus accomplish two cyclization events, one forming the C1 to C10 cyclization and the second one between C2 and C6 to generate the δ-guaiene product.
   enzyme: germacrene A synthase [Tanacetum parthenium], encoded by GAS; evidence: PMID 21620424. Note: A homology-based PCR cloning strategy was used to clone a germacrene A synthase (GAS) from glandular trichomes of Tanacetum parthenium utilizing sequence alignments of published Asteracea sesquiterpene synthases. The identified ORF was cloned into E. coli, recombinant expressed and purified to homogeneity. It could be demonstrated that the Tanacetum parthenium GAS (TpGAS) was able to convert (2E,6E)-farnesyl diphosphate to (+)-germacrene A. In fact, the β-elemene was identified which represents the cope rearranged molecule of (+)-germacrene A. β-Elemene is spontaneously formed under heat due to the hot injection port of GC-MS. TpGAS was highest expressed in glandular trichomes and in flower development states which showed the highest accumulation of parthenolide characterizing it as an glandular trichome specific gene associated with the parthenolide biosynthetic route.
   enzyme: δ-guaiene synthase [Aquilaria crassna], encoded by C2; evidence: PMID 20959422. Note: A cDNA clone was isolated from cultured cells of Aquilaria crassna was treated with methyl jasmonate (mj). The cDNA was recombinantly expressed in E.coli and the protein was biochemically characterized. This gene was named C2 and was shown to encode an enzyme that catalyzes the conversion of the (2E,6E)-farnesyl diphosphate to form δ-guaiene as the major product. This terpene synthase is shown to produce the guaiene type of sesquiterpenes, which are unique as they are composed of five and seven membered rings. The enzyme has to thus accomplish two cyclization events, one forming the C1 to C10 cyclization and the second one between C2 and C6 to generate the δ-guaiene product.
   enzyme: germacrene A synthase [Lactuca sativa], encoded by LTC1; evidence: PMID 12031443. Note: A cDNA clone was isolated from lettuce Lactuca sativa seedling tissues that had infected with fungal red spot disorder. The cDNA was recombinantly expressed in E.coli and the molecular weight of the protein was determined at 64.3 kDa. The protein was shown to catalyze the conversion of (2E,6E)-farnesyl pyrophosphate to germacrene A. Southern hybridization showed that this enzyme differed from LTC2 and that the two did not belong to a big multigene family.
   enzyme: germacrene A synthase [Cichorium intybus], encoded by CiGASsh; evidence: PMID 12011345. Note: A cDNA clone was isolated from Chicory taproots Cichorium intybus. The cDNA was recombinantly expressed in E.coli and the molecular weight of the protein was determined at 64.4 kDa. The protein was shown to catalyze the conversion of (2E,6E)-farnesyl pyrophosphate to germacrene A. The protein is encoded by a gene that has 558 amino acids known as the short (sh) gene
2. (2E,6E)-farnesyl pyrophosphate => (+)-germacrene D + pyrophosphate (EC 4.2.3.77; RXN-8939)
   enzyme: germacrene D synthase [Solidago canadensis], encoded by Sc11; evidence: PMID 15542052. Note: A cDNA clone was isolated from young leaves of Goldenrod Solidago canadensis. The cDNA was recombinantly expressed in E.coli and the molecular weight of the protein was determined at 64.8kDa. The protein was shown to catalyze the conversion of (2E,6E)-farnesyl pyrophosphate into (-)-germacrene D. The mutagenesis of glutamate at position 303 resulted in the loss of activity.
   enzyme: (+)-germacrene D synthase [Zingiber officinale], encoded by (+)-germacrene D synthase; evidence: PMID 16839518. Note: A cDNA clone was isolated from ginger rhizomes (Zingiber officinale). The cDNA was recombinantly expressed in E.coli and the moelcular weight of the protein was determined at 63.8 kDa. The protein was shown to catalyze the predominant conversion of FDP to (+)-germacrene D.
3. (2E,6E)-farnesyl pyrophosphate => (-)-germacrene D + pyrophosphate (EC 4.2.3.75; RXN-8562)
   enzyme: (-)-germacrene D synthase [Pogostemon cablin], encoded by PatTpsBF2; evidence: PMID 16970904. Note: A cDNA clone was isolated from Pogostemon cablin and the cDNA was recombinantly expressed in E.coli and this gene was named PatTpsBF2. The encoded protein was shown to be a sesquiterpene synthase that catalyzed the conversion of (2E,6E)-farnesyl diphosphate into (-)-germacrene D.
   enzyme: germacrene D synthase [Abies grandis], encoded by f-δsel1 (AG4); evidence: PMID 9442047. Note: δ-Selinene synthase is primarily involved in the biosynthesis of sesquiterpenes in Abies grandis (Grand Fir) but has been shown to produce a range of monoterpenes when incubated in the presence of geranyl diphosphate. Sesquiterpenes detected (in decreasing amounts): (+)-δ-selinene (25.3%), (E,E)-germacrene B (17.4%), guaia-6,9-diene (9.7%), germacrene A (6.7%), (+)-δ-amorphene (6.4%), germacrene C (3.4%), (-)-α-amorphene (2.7%), α-selinene (1.7%), (-)-β-caryophyllene (1.5%), (+)-δ-cadinene (1.4%), (Z,E)-germacrene B (1.3% tentative assignment), seli-3,7(11)-diene (1.2%), (-)-germacrene D (0.8%), α-humulene (0.7%), (S)-β-bisabolene (0.7%), sibirene (0.7%), α-guaiene (0.2%), (+)-α-cadinene (0.2%), α-ylangene (0.1%) and α-copaene (0.1%). Several additional unknown sesquiterpenes were detected in minor amounts (less than 1%). Monoterpenes detected (in decreasing amounts): (4S)-limonene (41.2%), (Z)-β-ocimene (22.4%), β-myrcene (15.1%), terpinolene (9.3%), (E)-β-ocimene (6.0%), α-terpinene (3.6%), γ-terpinene (2.4%) and several others detected in minor amounts (less than 1%).
   enzyme: germacrene D synthase [Solidago canadensis], encoded by Sc19; evidence: PMID 15542052. Note: A cDNA clone was isolated from young leaves of Goldenrod. The cDNA was recombinantly expressed in E.coli and the molecular weight of the portein was determined at 65.1kDa. The protein was shown to catalyze the conversion of FPP to (-)-germacrene D. Mutagenesis of glutamate 303 resulted in loss of activity.
   enzyme: germacrene D synthase [Solanum habrochaites], encoded by SSTLH2; evidence: PMID 11090225. Note: A cDNA clone was isolated from wild Solanum lycopersicum leaves. The cDNA was recombinantly expressed in E.coli. The expressed protein (SSTLH2) was shown to catalyze the conversion of (2E,6E)-farnesyl diphosphate into (-)-germacrene D in vitro and therefore differs from the similar SSTLH1 which produced (E,E)-germacrene B from (2E,6E)-farnesyl diphosphate. Because the region on chromosome 6 harboring SSTLH1 and SSTLH2 is homozygous it was concluded that they must have been derived from a small gene family.
   enzyme: (-)-germacrene D synthase [Pogostemon cablin], encoded by PatTpsB15; evidence: PMID 16970904. Note: A cDNA clone was isolated from Pogostemon cablin and the cDNA was recombinantly expressed in E.coli and this gene was named PatTpsB15. The encoded protein was shown to be a sesquiterpene synthase that catalyzed the conversion of (2E,6E)-farnesyl diphosphate into (-)-germacrene D.
4. (2E,6E)-farnesyl pyrophosphate => germacrene C + pyrophosphate (EC 4.2.3.60; RXN-8561)
   enzyme: germacrene C synthase [Abies grandis], encoded by f-δsel1 (AG4); evidence: PMID 9442047. Note: δ-Selinene synthase is primarily involved in the biosynthesis of sesquiterpenes in Abies grandis (Grand Fir) but has been shown to produce a range of monoterpenes when incubated in the presence of geranyl diphosphate. Sesquiterpenes detected (in decreasing amounts): (+)-δ-selinene (25.3%), (E,E)-germacrene B (17.4%), guaia-6,9-diene (9.7%), germacrene A (6.7%), (+)-δ-amorphene (6.4%), germacrene C (3.4%), (-)-α-amorphene (2.7%), α-selinene (1.7%), (-)-β-caryophyllene (1.5%), (+)-δ-cadinene (1.4%), (Z,E)-germacrene B (1.3% tentative assignment), seli-3,7(11)-diene (1.2%), (-)-germacrene D (0.8%), α-humulene (0.7%), (S)-β-bisabolene (0.7%), sibirene (0.7%), α-guaiene (0.2%), (+)-α-cadinene (0.2%), α-ylangene (0.1%) and α-copaene (0.1%). Several additional unknown sesquiterpenes were detected in minor amounts (less than 1%). Monoterpenes detected (in decreasing amounts): (4S)-limonene (41.2%), (Z)-β-ocimene (22.4%), β-myrcene (15.1%), terpinolene (9.3%), (E)-β-ocimene (6.0%), α-terpinene (3.6%), γ-terpinene (2.4%) and several others detected in minor amounts (less than 1%).
   enzyme: germacrene C synthase [Solanum lycopersicum], encoded by SSTLE1; evidence: PMID 9482865. Note: A cDNA clone was isolated from leaf epidermis of Cherry tomato (Solanum lycopersicum). The cDNA was recombinantly expressed in E.coli and the molecular weight of the protein was calculated to be 64.1kDa. The protein was shown to catalyze the conversion of (2E,6E)-farnesyl diphosphate into germacrene C, as well as smaller amounts of germacrene A, (E,E)-germacrene B, and (-)-germacrene D.
5. (2E,6E)-farnesyl pyrophosphate => (E,E)-germacrene B + pyrophosphate (EC 4.2.3.71; RXN-8553)
   enzyme: (E,E)-germacrene B synthase [Abies grandis], encoded by f-δsel1 (AG4); evidence: PMID 9442047. Note: δ-Selinene synthase is primarily involved in the biosynthesis of sesquiterpenes in Abies grandis (Grand Fir) but has been shown to produce a range of monoterpenes when incubated in the presence of geranyl diphosphate. Sesquiterpenes detected (in decreasing amounts): (+)-δ-selinene (25.3%), (E,E)-germacrene B (17.4%), guaia-6,9-diene (9.7%), germacrene A (6.7%), (+)-δ-amorphene (6.4%), germacrene C (3.4%), (-)-α-amorphene (2.7%), α-selinene (1.7%), (-)-β-caryophyllene (1.5%), (+)-δ-cadinene (1.4%), (Z,E)-germacrene B (1.3% tentative assignment), seli-3,7(11)-diene (1.2%), (-)-germacrene D (0.8%), α-humulene (0.7%), (S)-β-bisabolene (0.7%), sibirene (0.7%), α-guaiene (0.2%), (+)-α-cadinene (0.2%), α-ylangene (0.1%) and α-copaene (0.1%). Several additional unknown sesquiterpenes were detected in minor amounts (less than 1%). Monoterpenes detected (in decreasing amounts): (4S)-limonene (41.2%), (Z)-β-ocimene (22.4%), β-myrcene (15.1%), terpinolene (9.3%), (E)-β-ocimene (6.0%), α-terpinene (3.6%), γ-terpinene (2.4%) and several others detected in minor amounts (less than 1%).
   enzyme: germacrene B synthase [Cistus creticus], encoded by GBS; evidence: PMID 18819010. Note: A cDNA clone was isolated from Cistus creticus trichomes. The cDNA was recombinantly expresed in E.coli, the crude protein was shown to catalyze the conversion of FPP to Germacrene B. Functional characterization showed that this enzyme showed 51% identity with the Gossypium arboreum (+)-δ-cadinene synthase
   enzyme: germacrene B synathse [Solanum habrochaites], encoded by SSTLH1; evidence: PMID 11090225. Note: A cDNA clone was isolated from wild Solanum lycopersicum leaves. The cDNA was recombinantly expressed in E.coli and the molecular weight of the protein was determined at 64.0kDa. The protein was shown to catalyze the conversion of (2E,6E)-farnesyl pyrophosphate into (E,E)-germacrene B in vitro. This enzyme differs from SSTLH2 which converts (2E,6E)-farnesyl pyrophosphate into (-)-germacrene D. However, since in the cultivar used, this region on chromosome 6 is homozygous, SSTLH1 and SSTLH2 must be derived from a small gene family.

Genes (18): f-δsel1, GAS, LTC2, CiGASlo, PatTpsCF2, C3, C2, LTC1, CiGASsh, Sc11, (+)-germacrene D synthase, PatTpsBF2, Sc19, SSTLH2, PatTpsB15, SSTLE1, GBS, SSTLH1

Identifier: PWY-5733
Pathway class: Sesquiterpenoid Biosynthesis
Linked pathways: germacrene A -> costunolide biosynthesis I; (2E,6E)-farnesyl pyrophosphate -> trans, trans-farnesyl pyrophosphate biosynthesis
Expected taxonomic range: Magnoliopsida
References: PMID 14756770, 16839518, 9701594, 12127586, 9482865, 12031443

Summary:
Germacrenes are the bitter sesquiterpene olefins produced by a number of plants as compounds that possess antifeedant, antimicrobial and insecticidal properties and they are also insect pheromones. There are 4 known types of germacrenes, germacrene A, (E,E)-germacrene B, germacrene C, (-)-germacrene D, which are unstable due to their susceptibility to proton-induced cyclization towards α-selinen and β-selinene [PMID 9701594]. Most of these compounds can exist as enantiomers. germacrene A is postulated to be an intermediate bound to sesquiterpene cyclase in biosynthesis of patchoulol, aristolochene, capsidiol and vetispiradiene. (-)-germacrene D role in insect response studies shows that, the insect neurons targetting this compound, is highly selective for it amongst a host of similar compounds and conveys the significance of compounds as biological signals to the insects. Germacrene synthases, the specific sesquiterpene synthase that cyclizes (2E,6E)-farnesyl pyrophosphate into germacrenes have been isolated from a number of plants including, Solidago canadensis [PMID 12127586], Solanum lycopersicum [PMID 9482865], Lactuca sativa [PMID 12031443] and others. The enantiomeric-specific synthases produce different enantiomeric products [PMID 16839518]. The biosynthesis of these compounds involves stereoselective oxidizing enzymes that might be useful as catalysts in organic syntheses [PMID 9701594]. Active site modification and mutagenesis studies show that subtle changes in the active site residues are necessary for carrying out the synthesis of enantiomeric germacrenes [PMID 12127586].
